Caption: The Core Metabolic Pathways of Immune Cells. Glucose is the primary energy supply substance. It can produce ATP through glycolysis, or tricarboxylic acid cycle, and oxidative phosphorylation. In addition, glucose 6-phosphate, the product of the first step of glycolysis, can participate in the production of pentose phosphate and NADPH by PPP, and participate in nucleotide metabolism and glutathione reduction, respectively (not shown in the figure). The TCA cycle is the hub of sugar, fat, and amino acid metabolism, and the three major nutrients can be transformed into each other through this cycle. Citrate can be used as a carrier to transport acetyl-CoA to the cytoplasm. Acetyl-CoA is the raw material for the synthesis of fatty acids and cholesterol. Many amino acids can be synthesized from intermediate products of the TCA cycle, and amino acids and fatty acids can also be used as alternative substrates for the process. For example, acetyl-CoA produced by β-oxidation of fatty acids and α-ketoglutarate produced by the deamination of glutamate, can enter the TCA cycle and drive OXPHOS. Glu, glucose; G6P, glucose 6-phosphate; OXPHOS, oxidative phosphorylation; ATP, adenosine triphosphate; GTP, guanosine triphosphate; PPP, pentose phosphate pathway; AAs, amino acid synthesis; FA, fatty acids; R-5-P, ribose 5-phosphate; NADPH, reduced form of nicotinamide adenine dinucleotide phosphate; NADH, nicotinamide adenine dinucleotide FADH2, reduced flavine adenine dinucleotide.
Paper: Metabolic Reprogramming of Immune Cells at the Maternal-Fetal Interface and the Development of Techniques for Immunometabolism. Yiqiu Wei, et al. Front Immunol. 2021;12:717014. PMC8458575, F1
Pathway figure: Metabolic Reprogramming of Immune Cells at the Maternal-Fetal Interface and the Development of Techniques for Immunometabolism
